Pathway figure: Mechanical stretch regulates the expression of specific miRNA in extracellular vesicles released from lung epithelial cells
Paper: Mechanical stretch regulates the expression of specific miRNA in extracellular vesicles released from lung epithelial cells. T. Najrana, et al. J Cell Physiol. ;235(11):8210-8223. PMC7374064, F6
Candidate Homo sapiens genes, from OCR of the figure and alias matching: E2F1, HBP1, AGO2, MTDH, E2F3, COL1A2, PURA, RB1, TP53, MYC, NPM1, PPARA, PRDM1, APP, STAT3
Candidate Mus musculus genes, from OCR of the figure and alias matching: E2f1, am, Hbp1, Ago2, Mtdh, E2f3, Col1a2, Pura, Rb1, Myc, Npm1, Ppara, Prdm1, App, Stat3

Caption: Network of molecules identified by ingenuity pathway analysis (IPA) to be associated with miRNAs modified stretch. (A) Network was generated for the miRNA-EVs differentially regulated in response to 5% continuous stretch. (B) Network was generated for the miRNA-EVs differentially regulated in response to 10% cyclic stretch.
